LPS core biosynthesis in Rickettsia typhi (strain ATCC VR-144 / Wilmington)

Class: Bacterial outer membrane biogenesis

Member: 3-deoxy-D-manno-octulosonic acid transferase, gene waaA (RT0048), UniProt Q68XV7, EC 2.4.99.12
  lipid IVA (E. coli) + CMP-3-deoxy-beta-D-manno-octulosonate = alpha-Kdo-(2->6)-lipid IVA (E. coli) + CMP + H(+) [RHEA:28066]
  Location: Cell inner membrane; Single-pass membrane protein; Cytoplasmic side
